Category: Primary hypomagnesemia
Organism: Homo sapiens
Source: UniProt keyword, keyword

Members (8):
1. ATP1A1, CLDN16, CLDN19, CNNM2, EGF, FXYD2, RRAGD, TRPM6